Relations of Homo sapiens NFRKB in Comparative Toxicogenomics Database, through Pathway Commons
Gene-to-gene relations here were derived automatically, often by joining two papers through a shared chemical. They need not mean that one gene acts on the other.

NFRKB has its expression controlled by NOG [PMID 27188386]; PPARA [PMID 19710929].
NFRKB has its state changed by OGA.
NFRKB is affected by 4-hydroxynon-2-enal [PMID 12419474]; Arsenic [PMID 25304211]; CGP 52608 [PMID 28238834]; FR900359 [PMID 37730182]; aristolochic acid A [PMID 33212167]; benzo[a]pyrene [PMID 30157460]; benzo[e]pyrene [PMID 30157460]; butanal [PMID 26079696]; caffeine [PMID 35688186]; coumarin [PMID 35688186]; dicrotophos [PMID 28302478]; dorsomorphin [PMID 27188386]; entinostat [PMID 26272509, 27188386]; enzyme inhibitor [PMID 23301498]; hydrogen peroxide [PMID 12419474]; lead(0) [PMID 19921347]; methapyrilene [PMID 30157460]; pirinixic acid [PMID 19710929]; quercitrin [PMID 25193878]; sunitinib [PMID 31533062]; valproic acid [PMID 17292431, 25979313, 29154799].
NFRKB is in a complex with RORA.